SAMD11 (Homo sapiens): relations recorded in Comparative Toxicogenomics Database
Pathway Commons computed the links between genes from records about chemicals. Many just mean that two genes share a chemical or a treatment in the cited papers.

SAMD11 has its expression controlled by NOG [PMID 27188386]; TGFB1 [PMID 30165855].
SAMD11 is affected by 17beta-estradiol [PMID 25321415, 30165855, 31614463, 32145629]; 2,2',5,5'-tetrachlorobiphenyl [PMID 36804509]; 2-palmitoylglycerol [PMID 37199045]; 4,4'-sulfonyldiphenol [PMID 31601247]; N(alpha)-methyl-L-tryptophan [PMID 31054353]; S-(1,2-dichlorovinyl)-L-cysteine [PMID 35811015]; all-trans-retinoic acid [PMID 23724009, 23830798]; aristolochic acid A [PMID 33212167]; benzo[a]pyrene [PMID 27901495]; bisphenol A [PMID 31601247]; bisphenol F [PMID 31601247]; butanal [PMID 26079696]; cisplatin [PMID 27392435]; dexamethasone [PMID 25047013]; dorsomorphin [PMID 27188386]; fulvestrant [PMID 31601247]; iron dichloride [PMID 35984750]; iron molecular entity [PMID 28483490]; leflunomide [PMID 28988120]; lipopolysaccharide [PMID 35811015]; niclosamide [PMID 36318118]; phenobarbital [PMID 19084549]; poly(ethylene glycol) [PMID 24888373]; progesterone [PMID 21795739]; sodium arsenite [PMID 28589171, 34032870].
SAMD11 is affected by sulforaphane [PMID 31838189]; valproic acid [PMID 25979313, 29154799]; vorinostat [PMID 27188386]; zoledronic acid [PMID 24714768].